Organism: Homo sapiens

Steps (the source gives no order; links and order are inferred where one step's product is used by another):

Reaction 1: Complex assembly
TGFB1 (dimer) {active} [extracellular region] + Endoglin (dimer) [integral to membrane] + TGFBR2 (dimer) {active} [integral to membrane] -> TGFB1/TGFBR2/Endoglin (dimer) {active} [integral to membrane]
Where:
  TGFB1 (dimer) {active} = complex of 2 TGFB1
  Endoglin (dimer) = complex of 2 ENG-L
  TGFBR2 (dimer) {active} = complex of 2 TGFBR2 {O-phospho-L-serine at 213, O4'-phospho-L-tyrosine at 259, O4'-phospho-L-tyrosine at 336, O-phospho-L-serine at 409, O4'-phospho-L-tyrosine at 424}
  TGFB1/TGFBR2/Endoglin (dimer) {active} = complex of 2 TGFBR2 {O-phospho-L-serine at 213, O4'-phospho-L-tyrosine at 259, O4'-phospho-L-tyrosine at 336, O-phospho-L-serine at 409, O4'-phospho-L-tyrosine at 424}, 2 TGFB1, 2 ENG-L
References, PMID: 1326540, 8294451, 10187774, 9872992, 8242742
Followed by: step 7, step 2

Reaction 2: Complex assembly
TGFB1/TGFBR2/Endoglin (dimer) {active} [integral to membrane] + FKBP12/ALK1 (dimer) {inactive} [integral to membrane] + FKBP12/TGFBR1 (dimer) {inactive} [integral to membrane] -> TGFB1/TGFBR2/Endoglin/TGFBR1/ALK1 {active} [integral to membrane] + FKBP12 (FKBP1A)
Where:
  FKBP12/ALK1 (dimer) {inactive} = complex of 2 ALK1 (ACVRL1), FKBP12 (FKBP1A)
  FKBP12/TGFBR1 (dimer) {inactive} = complex of FKBP12 (FKBP1A), 2 TGFBR1
  TGFB1/TGFBR2/Endoglin/TGFBR1/ALK1 {active} = complex of 2 TGFBR2 {O-phospho-L-serine at 213, O4'-phospho-L-tyrosine at 259, O4'-phospho-L-tyrosine at 336, O-phospho-L-serine at 409, O4'-phospho-L-tyrosine at 424}, ALK1 (ACVRL1) {O-phospho-L-serine}, 2 TGFB1, TGFBR1 {O-phospho-L-serine at 165, O-phospho-L-serine at 172, O-phospho-L-threonine at 176}, 2 ENG-L
References, PMID: 8756725, 14580334, 15702480, 10187774, 8242742
Followed by: step 3, step 6, step 4, sprouting angiogenesis, endothelial cell proliferation

Reaction 3: Complex assembly
TGFB1/TGFBR2/Endoglin/TGFBR1/ALK1 {active} [integral to membrane] + PPP1CA -> TGFB1/TGFBR2/Endoglin/TGFBR1/ALK1/PPP1CA {active} [integral to membrane]
Catalysed by: Smad7
Where:
  TGFB1/TGFBR2/Endoglin/TGFBR1/ALK1/PPP1CA {active} = complex of 2 TGFBR2 {O-phospho-L-serine at 213, O4'-phospho-L-tyrosine at 259, O4'-phospho-L-tyrosine at 336, O-phospho-L-serine at 409, O4'-phospho-L-tyrosine at 424}, 2 TGFB1, TGFBR1 {inactive}, PPP1CA, ALK1 (ACVRL1) {inactive}, 2 ENG-L
References, PMID: 16571110
Followed by: step 5

Reaction 4: Complex assembly
Caveolin-1 (CAV1) + TGFB1/TGFBR2/Endoglin/TGFBR1/ALK1 {active} [integral to membrane] -> TGFB1/TGFBR2/Endoglin/TGFBR1/ALK1/CAV1 {active} [caveola]
Where:
  TGFB1/TGFBR2/Endoglin/TGFBR1/ALK1/CAV1 {active} = complex of 2 TGFBR2 {O-phospho-L-serine at 213, O4'-phospho-L-tyrosine at 259, O4'-phospho-L-tyrosine at 336, O-phospho-L-serine at 409, O4'-phospho-L-tyrosine at 424}, Caveolin-1 (CAV1), ALK1 (ACVRL1) {O-phospho-L-serine}, 2 TGFB1, TGFBR1 {O-phospho-L-serine at 165, O-phospho-L-serine at 172, O-phospho-L-threonine at 176}, 2 ENG-L
References, PMID: 18065769
Followed by: step 5

Reaction 5
SMAD1-5-8 -> SMAD1-5-8-active {active}
Location: cytoplasm
Catalysed by: TGFB1/TGFBR2/Endoglin/TGFBR1/ALK1/CAV1 {active} [caveola]
Inhibitors (-): TGFB1/TGFBR2/Endoglin/TGFBR1/ALK1/PPP1CA {active} [integral to membrane]
Where:
  SMAD1-5-8 = any of SMAD1, SMAD8A (SMAD9), SMAD5
  SMAD1-5-8-active {active} = any of SMAD1 {O-phospho-L-serine at 463, O-phospho-L-serine at 465}, SMAD8A (SMAD9) {O-phospho-L-serine at 465, O-phospho-L-serine at 467}, SMAD5 {O-phospho-L-serine at 463, O-phospho-L-serine at 465}
References, PMID: 10716993, 14580334, 15385967, 11927558, 18065769, 15702480, 16571110
Followed by: step 12

Reaction 6
Inhibitors (-): TGFB1/TGFBR2/Endoglin/TGFBR1/ALK1 {active} [integral to membrane]
References, PMID: 14580334, 15385967, 15702480

Reaction 7: Complex assembly
TGFB1/TGFBR2/Endoglin (dimer) {active} [integral to membrane] + CK2B/FKBP12/ALK1 (dimer) {inactive} [integral to membrane] + FKBP12/TGFBR1 (dimer) {inactive} [integral to membrane] -> FKBP12 (FKBP1A) + TGFB1/TGFBR2/Endoglin/TGFBR1/ALK1/CK2B {active} [integral to membrane]
Where:
  CK2B/FKBP12/ALK1 (dimer) {inactive} = complex of 2 ALK1 (ACVRL1), FKBP12 (FKBP1A), CK2B (CSNK2B)
  TGFB1/TGFBR2/Endoglin/TGFBR1/ALK1/CK2B {active} = complex of 2 TGFBR2 {O-phospho-L-serine at 213, O4'-phospho-L-tyrosine at 259, O4'-phospho-L-tyrosine at 336, O-phospho-L-serine at 409, O4'-phospho-L-tyrosine at 424}, ALK1 (ACVRL1) {O-phospho-L-serine}, 2 TGFB1, CK2B (CSNK2B), TGFBR1 {O-phospho-L-serine at 165, O-phospho-L-serine at 172, O-phospho-L-threonine at 176}, 2 ENG-L
References, PMID: 8756725, 14580334, 15702480, 10187774, 8242742, 19592636
Followed by: step 8

Reaction 8
SMAD1-5-8 -> SMAD1-5-8-active {active}
Location: cytoplasm
Catalysed by: TGFB1/TGFBR2/Endoglin/TGFBR1/ALK1/CK2B {active} [integral to membrane]
References, PMID: 10716993, 14580334, 15385967, 11927558, 15702480, 19592636
Followed by: step 12

Reaction 9: Complex assembly
TGFB3 (dimer) {active} [extracellular region] + Endoglin (dimer) [integral to membrane] + TGFBR2 (dimer) {active} [integral to membrane] -> TGFB3/TGFBR2/Endoglin (dimer) {active} [integral to membrane]
Where:
  TGFB3 (dimer) {active} = complex of 2 TGFB3
  TGFB3/TGFBR2/Endoglin (dimer) {active} = complex of 2 TGFBR2 {O-phospho-L-serine at 213, O4'-phospho-L-tyrosine at 259, O4'-phospho-L-tyrosine at 336, O-phospho-L-serine at 409, O4'-phospho-L-tyrosine at 424}, 2 TGFB3, 2 ENG-L
References, PMID: 1326540, 8294451, 10187774, 9872992
Followed by: step 10

Reaction 10: Complex assembly
FKBP12/ALK1 (dimer) {inactive} [integral to membrane] + TGFB3/TGFBR2/Endoglin (dimer) {active} [integral to membrane] + FKBP12/TGFBR1 (dimer) {inactive} [integral to membrane] -> FKBP12 (FKBP1A) + TGFB3/TGFBR2/Endoglin/TGFBR1/ALK1 {active} [integral to membrane]
Where:
  TGFB3/TGFBR2/Endoglin/TGFBR1/ALK1 {active} = complex of 2 TGFBR2 {O-phospho-L-serine at 213, O4'-phospho-L-tyrosine at 259, O4'-phospho-L-tyrosine at 336, O-phospho-L-serine at 409, O4'-phospho-L-tyrosine at 424}, 2 TGFB3, ALK1 (ACVRL1) {O-phospho-L-serine}, TGFBR1 {O-phospho-L-serine at 165, O-phospho-L-serine at 172, O-phospho-L-threonine at 176}, 2 ENG-L
References, PMID: 8756725, 14580334, 10187774
Followed by: step 11

Reaction 11
SMAD1-5-8 -> SMAD1-5-8-active {active}
Location: cytoplasm
Catalysed by: TGFB3/TGFBR2/Endoglin/TGFBR1/ALK1 {active} [integral to membrane]
References, PMID: 10716993, 14580334, 11927558
Followed by: step 12

Reaction 12: Complex assembly
2 SMAD1-5-8-active {active} + SMAD4 -> SMAD4/SMAD1-5-8 (dimer) {active}
Location: cytoplasm
Where:
  SMAD4/SMAD1-5-8 (dimer) {active} = complex of 2 SMAD1-5-8-active {active}, SMAD4
References, PMID: 10716993, 14580334, 11927558
Followed by: step 13

Reaction 13: Transport
SMAD4/SMAD1-5-8 (dimer) {active} [cytoplasm] -> SMAD4/SMAD1-5-8 (dimer) {active} [nucleus]
References, PMID: 11927558
Followed by: step 14

Reaction 14: Gene expression
Product: ID1
Activated by: SMAD4/SMAD1-5-8 (dimer) {active} [nucleus]
References, PMID: 14580334, 15385967, 11927558, 15702480
Followed by: endothelial cell migration

Reaction 15: Complex assembly
FKBP12/ALK1 (dimer) {inactive} [integral to membrane] + Endoglin (dimer) [integral to membrane] + BMPR2 (homodimer) [integral to membrane] + BMP9 (dimer) [extracellular region] -> BMP9/BMPR2/Endoglin/ALK1 (dimer) {active} [integral to membrane] + FKBP12 (FKBP1A)
Where:
  BMPR2 (homodimer) = complex of 2 BMPR2
  BMP9 (dimer) = complex of 2 BMP9 (GDF2)
  BMP9/BMPR2/Endoglin/ALK1 (dimer) {active} = complex of 2 ALK1 (ACVRL1) {O-phospho-L-serine}, 2 BMP9 (GDF2), 2 BMPR2, 2 ENG-L
References, PMID: 8756725, 17068149, 17311849
Followed by: step 16, endothelial cell migration, endothelial cell proliferation

Reaction 16
SMAD1-5-8 -> SMAD1-5-8-active {active}
Location: cytoplasm
Catalysed by: BMP9/BMPR2/Endoglin/ALK1 (dimer) {active} [integral to membrane]
References, PMID: 9920917, 9748228, 17311849
Followed by: step 21

Reaction 17: Complex assembly
CK2B/FKBP12/ALK1 (dimer) {inactive} [integral to membrane] + Endoglin (dimer) [integral to membrane] + BMPR2 (homodimer) [integral to membrane] + BMP9 (dimer) [extracellular region] -> BMP9/BMPR2/Endoglin/ALK1 (dimer)/CK2B {active} [integral to membrane]
Where:
  BMP9/BMPR2/Endoglin/ALK1 (dimer)/CK2B {active} = complex of 2 ALK1 (ACVRL1) {O-phospho-L-serine}, 2 BMP9 (GDF2), CK2B (CSNK2B), 2 BMPR2, 2 ENG-L
References, PMID: 8756725, 19592636, 17311849
Followed by: step 18

Reaction 18
SMAD1-5-8 -> SMAD1-5-8-active {active}
Location: cytoplasm
Catalysed by: BMP9/BMPR2/Endoglin/ALK1 (dimer)/CK2B {active} [integral to membrane]
References, PMID: 9748228, 19592636
Followed by: step 21

Reaction 19: Complex assembly
FKBP12/ALK1 (dimer) {inactive} [integral to membrane] + ACTR2 (dimer) [integral to membrane] + Endoglin (dimer) [integral to membrane] + BMP9 (dimer) [extracellular region] -> BMP9/ACTR2/Endoglin/ALK1 (dimer) {active} [integral to membrane] + FKBP12 (FKBP1A)
Where:
  ACTR2 (dimer) = complex of 2 ACTR2
  ACTR2 = any of ACVR2B, ACVR2A
  BMP9/ACTR2/Endoglin/ALK1 (dimer) {active} = complex of 2 ACTR2, 2 ALK1 (ACVRL1) {O-phospho-L-serine}, 2 BMP9 (GDF2), 2 ENG-L
References, PMID: 8756725, 17068149, 17311849
Followed by: step 20, endothelial cell migration, endothelial cell proliferation

Reaction 20
SMAD1-5-8 -> SMAD1-5-8-active {active}
Location: cytoplasm
Catalysed by: BMP9/ACTR2/Endoglin/ALK1 (dimer) {active} [integral to membrane]
References, PMID: 17068149, 17311849
Followed by: step 21

Reaction 21: Complex assembly
2 SMAD1-5-8-active {active} + SMAD4 -> SMAD4/SMAD1-5-8 (dimer) {active}
Location: cytoplasm
References, PMID: 9920917, 17311849
Followed by: step 22

Reaction 22: Transport
SMAD4/SMAD1-5-8 (dimer) {active} [cytoplasm] -> SMAD4/SMAD1-5-8 (dimer) {active} [nucleus]
References, PMID: 9920917, 17311849
Followed by: step 24, step 23

Reaction 23: Gene expression
Product: ID1
Activated by: SMAD4/SMAD1-5-8 (dimer) {active} [nucleus]
References, PMID: 17311849
Followed by: endothelial cell migration

Reaction 24: Gene expression
Product: TLX2
Activated by: SMAD4/SMAD1-5-8 (dimer) {active} [nucleus]
References, PMID: 9748228

Reaction 25: Complex assembly
beta Arrestin2 (ARRB2) + Endoglin (dimer) [integral to membrane] -> Endoglin (dimer)/beta Arrestin2 [endosome]
Where:
  Endoglin (dimer)/beta Arrestin2 = complex of beta Arrestin2 (ARRB2), 2 ENG-L
References, PMID: 17540773
Followed by: step 26

Reaction 26
Erk1-2 -> Erk1-2-active (MAPK3) {active}
Catalysed by: TGFB1 (dimer) {active} [extracellular region]
Inhibitors (-): Endoglin (dimer)/beta Arrestin2 [endosome]
Where:
  Erk1-2 = any of Erk1 (MAPK3), Erk2 (MAPK1)
  Erk1-2-active (MAPK3) {active} = any of Erk1 (MAPK3) {active, O-phospho-L-threonine at 201, O4'-phospho-L-tyrosine at 203}, Erk2 (MAPK1) {active, O-phospho-L-threonine at 182, O4'-phospho-L-tyrosine at 184}
References, PMID: 17540773

Reaction 27: Complex assembly
Activin A [extracellular region] + ACTR2 (dimer) [integral to membrane] + Endoglin (dimer) [integral to membrane] -> Activin A/ACTR2/Endoglin (dimer) {active} [integral to membrane]
Where:
  Activin A = complex of 2 INHBA
  Activin A/ACTR2/Endoglin (dimer) {active} = complex of 2 ACTR2, 2 INHBA, 2 ENG-L
References, PMID: 8140412, 8612709, 9872992, 8242742
Followed by: step 28

Reaction 28: Complex assembly
FKBP12/ALK1 (dimer) {inactive} [integral to membrane] + Activin A/ACTR2/Endoglin (dimer) {active} [integral to membrane] -> Activin A/ACTR2/Endoglin/ALK1 (dimer) {active} [integral to membrane] + FKBP12 (FKBP1A)
Where:
  Activin A/ACTR2/Endoglin/ALK1 (dimer) {active} = complex of 2 ACTR2, 2 INHBA, 2 ALK1 (ACVRL1) {O-phospho-L-serine}, 2 ENG-L
References, PMID: 8756725, 8140412, 8612709, 8242742

Reaction 29: Complex assembly
ALK2 (dimer) [integral to membrane] + ACTR2A (dimer) [integral to membrane] + Activin A [extracellular region] -> ALK2/ACTR2A (dimer) {inactive} [integral to membrane] + Activin A/ACTR2A (dimer) {active} [integral to membrane]
Where:
  ALK2 (dimer) = complex of 2 ALK2 (ACVR1)
  ACTR2A (dimer) = complex of 2 ACVR2A
  ALK2/ACTR2A (dimer) {inactive} = complex of 2 ACTRII (ACVR2A), 2 ALK2 (ACVR1)
  Activin A/ACTR2A (dimer) {active} = complex of 2 INHBA, 2 ACVR2A
References, PMID: 17911401

Participating genes (26): ACVR1, ACVR2A, ACVR2B, ACVRL1, ARRB2, BMPR2, CAV1, CSNK2B, ENG, FKBP1A, GDF2, ID1, INHBA, MAPK1, MAPK3, PPP1CA, SMAD1, SMAD4, SMAD5, SMAD7, SMAD9, TGFB1, TGFB3, TGFBR1, TGFBR2, TLX2

These steps make up the pathway: ALK1 signaling events
NCI-Nature Pathway Interaction Database alk1pathway

Outcomes:
- endothelial cell proliferation: inhibitors (-): BMP9/BMPR2/Endoglin/ALK1 (dimer) {active}
- endothelial cell proliferation: activated by: TGFB1/TGFBR2/Endoglin/TGFBR1/ALK1 {active}
- endothelial cell proliferation: inhibitors (-): BMP9/ACTR2/Endoglin/ALK1 (dimer) {active}
- sprouting angiogenesis: inhibitors (-): TGFB1/TGFBR2/Endoglin/TGFBR1/ALK1 {active}
- endothelial cell migration: inhibitors (-): BMP9/ACTR2/Endoglin/ALK1 (dimer) {active}
- endothelial cell migration: inhibitors (-): BMP9/BMPR2/Endoglin/ALK1 (dimer) {active}
- endothelial cell migration: activated by: ID1